# EGFR
Organism: Homo sapiens
Protein name: Epidermal growth factor receptor

Ligands in cell-cell communication lists:
- AREG (Amphiregulin): listed by Baccin 2019 (via LIANA), CellCall (via LIANA), CellChatDB (via LIANA), CellChatDB v2, CellPhoneDB (via LIANA), CellPhoneDB v5, CellTalkDB, ConnectomeDB2025, EMBRACE (via LIANA), Guide to Pharmacology (via LIANA), ICELLNET (via LIANA), ICELLNET v2, Kirouac 2010 (via LIANA), LRdb, NicheNet v1, NicheNet v2, OmniPath ligrecextra, Pavlicev 2017, Qiao 2014, Ramilowski 2015, Raredon 2019, connectomeDB2020, iTALK; EGF signalling; secreted signaling; KEGG: hsa04012; Signaling by Epidermal growth factor; ligand-receptor; Growth factor: EGFR family; secreted ligand; literature supported; stimulation; EGF; PMID 2466334, 10085134, 21071413, 18951974, 10209155, 22260327, 20513444, 23762360, 23331499, 16713569
- EGF (Pro-epidermal growth factor): listed by Baccin 2019 (via LIANA), CellCall (via LIANA), CellChatDB (via LIANA), CellChatDB v2, CellPhoneDB (via LIANA), CellPhoneDB v5, CellTalkDB, ConnectomeDB2025, EMBRACE (via LIANA), Guide to Pharmacology (via LIANA), HPMR (via LIANA), ICELLNET (via LIANA), ICELLNET v2, Kirouac 2010 (via LIANA), LRdb, NicheNet v1, NicheNet v2, OmniPath ligrecextra, Pavlicev 2017, Qiao 2014, Ramilowski 2015, connectomeDB2020, iTALK; EGF signalling; secreted signaling; KEGG: hsa04012; Signaling by Epidermal growth factor; ligand-receptor; Growth factor: EGFR family; secreted ligand; literature supported; stimulation; growth factor; PMID 8639530, 12093292, 6289330, 12620237, 10788520, 16274239, 15620700, 12297050, 10348342, 11228164, 9837959, 28129778, 26280537, 11728421, 21532939, 21439278, 8420971, 28988771, 34991250, 32217102, 15453638, 12648462, 15708576, 26821125, 21649524, 23185569, 25158675, 19135477, 31952541, 3494473, 21311755, 34748042, 33096942, 23950932, 27387652, 23027125, 20953304, 25301722, 26456120, 20813200, 16843263, 11684674, 27495374, 36781849, 30120256, 22216880, 17145710, 25241761, 17971399, 24967966, 30197274, 18427122, 26568478, 22388103, 14568001, 26489763, 23597562, 23527104, 15958209, 30644388, 10085134, 16729043, 22260327, 10970856, 19168569, 25453753, 20837704, 11116185, 26006730, 2790960, 19531623, 27462018, 9725626, 18253097, 26079946, 33788613, 27564112, 17563729, 23331499, 21858221, 23349873, 21071413, 19766894, 26246598, 18270696, 8413296, 17697999, 21822280, 10209155, 24273605, 8663535, 30083275, 17575160, 25003232, 19129184, 22231447, 19531499, 26942872, 34025398, 20458382, 21107857, 18762250, 29617357, 33202923, 22703031, 21303971, 9135143, 25321192, 19895983, 24096486, 17081983, 35232398, 24582885, 24244711, 27463710, 34846302, 15837620, 23613900, 23262208, 31178865, 25080504, 25174397, 32540611, 15950906, 12771140, 24709886, 18320059, 18271526, 19166869, 25860930, 22439932, 22745586, 23951353, 21722395, 26921391, 23912460
- TGFA (Protransforming growth factor alpha): listed by Baccin 2019 (via LIANA), CellCall (via LIANA), CellChatDB (via LIANA), CellChatDB v2, CellPhoneDB v5, CellTalkDB, ConnectomeDB2025, EMBRACE (via LIANA), Guide to Pharmacology (via LIANA), ICELLNET (via LIANA), ICELLNET v2, Kirouac 2010 (via LIANA), LRdb, NicheNet v1, NicheNet v2, OmniPath ligrecextra, Pavlicev 2017, Qiao 2014, Ramilowski 2015, Raredon 2019, connectomeDB2020, iTALK; EGF signalling; secreted signaling; KEGG: hsa04012; Signaling by Transforming growth factor; ligand-receptor; Growth factor: EGFR family; secreted ligand; literature supported; stimulation; growth factor; EGF; PMID 27635238, 3018723, 12297049, 16585207, 28988771, 34991250, 34846302, 24658140, 10209155, 8663070, 25402006, 10775655, 23155381, 12648464, 31980649, 17145710, 21722395, 23331499
- HBEGF (Proheparin-binding EGF-like growth factor): listed by Baccin 2019 (via LIANA), CellCall (via LIANA), CellChatDB (via LIANA), CellChatDB v2, CellPhoneDB v5, CellTalkDB, ConnectomeDB2025, EMBRACE (via LIANA), Guide to Pharmacology (via LIANA), ICELLNET (via LIANA), ICELLNET v2, LRdb, NicheNet v1, NicheNet v2, OmniPath ligrecextra, Pavlicev 2017, Qiao 2014, Ramilowski 2015, Raredon 2019, connectomeDB2020, iTALK; EGF signalling; secreted signaling; KEGG: hsa04012; Signaling by Epidermal growth factor; ligand-receptor; Growth factor: EGFR family; secreted ligand; literature supported; stimulation; growth factor; EGF; PMID 12725245, 12097488, 12621152, 11228164, 9135143, 19531065, 30071291, 28988771, 28943431, 14967450, 19373441, 10209155, 22529914, 23331499, 29274275, 23888518, 27642633
- BTC (Probetacellulin): listed by Baccin 2019 (via LIANA), CellCall (via LIANA), CellChatDB (via LIANA), CellChatDB v2, CellPhoneDB (via LIANA), CellPhoneDB v5, CellTalkDB, ConnectomeDB2025, Guide to Pharmacology (via LIANA), ICELLNET v2, Kirouac 2010 (via LIANA), LRdb, NicheNet v1, NicheNet v2, OmniPath ligrecextra, Pavlicev 2017, Qiao 2014, Ramilowski 2015, connectomeDB2020, iTALK; EGF signalling; secreted signaling; KEGG: hsa04012; Signaling by Epidermal growth factor; ligand-receptor; Growth factor: EGFR family; plasma membrane; secreted ligand; literature supported; stimulation; PMID 8144591, 9528863, 21897861, 14967450, 10209155, 24440602, 23382875, 15163624, 23331499
- EREG (Proepiregulin): listed by Baccin 2019 (via LIANA), CellCall (via LIANA), CellChatDB (via LIANA), CellChatDB v2, CellPhoneDB (via LIANA), CellPhoneDB v5, CellTalkDB, ConnectomeDB2025, Guide to Pharmacology (via LIANA), ICELLNET v2, LRdb, NicheNet v1, NicheNet v2, OmniPath ligrecextra, Pavlicev 2017, Qiao 2014, Ramilowski 2015, Raredon 2019, connectomeDB2020, iTALK; EGF signalling; secreted signaling; KEGG: hsa04012; Signaling by Epidermal growth factor; ligand-receptor; Growth factor: EGFR family; secreted ligand; literature supported; stimulation; EGF; PMID 9419975, 8626392, 28988771, 36202915, 36781849, 20513444, 35140400
- EPGN (Epigen): listed by Baccin 2019 (via LIANA), CellChatDB (via LIANA), CellChatDB v2, CellPhoneDB v5, CellTalkDB, Cellinker (via LIANA), ConnectomeDB2025, EMBRACE (via LIANA), Guide to Pharmacology (via LIANA), ICELLNET v2, LIANA consensus, LRdb, NicheNet v1, NicheNet v2, OmniPath ligrecextra, Ramilowski 2015, connectomeDB2020, iTALK; EPGN signalling; cell-cell contact; Signaling by Epidermal growth factor; ligand-receptor; Growth factor: EGFR family; secreted ligand; literature supported; stimulation; PMID 27298358, 28988771, 20513444
- AMH (Anti-Muellerian hormone): listed by Baccin 2019 (via LIANA), CellTalkDB, Cellinker (via LIANA), ConnectomeDB2025, EMBRACE (via LIANA), LIANA consensus, LRdb, NicheNet v1, NicheNet v2, OmniPath ligrecextra, Qiao 2014, Ramilowski 2015, connectomeDB2020, iTALK; secreted ligand; literature supported; predicted; PMID 8596488
- DCN (Decorin): listed by Baccin 2019 (via LIANA), CellTalkDB, Cellinker (via LIANA), ConnectomeDB2025, EMBRACE (via LIANA), ICELLNET v2, LIANA consensus, LRdb, NicheNet v2, OmniPath ligrecextra, Ramilowski 2015, connectomeDB2020, iTALK; Growth factor: EGFR family; secreted ligand; literature supported; inhibition; PMID 9988678, 12105207, 12105206, 23350913
- EFEMP1 (EGF-containing fibulin-like extracellular matrix protein 1): listed by Baccin 2019 (via LIANA), CellTalkDB, Cellinker (via LIANA), ConnectomeDB2025, EMBRACE (via LIANA), ICELLNET v2, LIANA consensus, LRdb, NicheNet v2, OmniPath ligrecextra, Ramilowski 2015, connectomeDB2020, iTALK; Growth factor: EGFR family; secreted ligand; literature supported; PMID 19804359
- SPINK1 (Serine protease inhibitor Kazal-type 1): listed by Baccin 2019 (via LIANA), CellTalkDB, Cellinker (via LIANA), ConnectomeDB2025, EMBRACE (via LIANA), ICELLNET v2, LIANA consensus, LRdb, NicheNet v2, OmniPath ligrecextra, Ramilowski 2015, connectomeDB2020, iTALK; Growth factor: EGFR family; secreted ligand; literature supported; PMID 21368222, 33916984, 30333494
- TNC (Tenascin): listed by Baccin 2019 (via LIANA), CellTalkDB, Cellinker (via LIANA), ConnectomeDB2025, EMBRACE (via LIANA), LIANA consensus, LRdb, NicheNet v1, NicheNet v2, OmniPath ligrecextra, Ramilowski 2015, connectomeDB2020, iTALK; secreted ligand; inferred from the human pair; literature supported; predicted; stimulation; PMID 11470832
- CDH1 (Cadherin-1): listed by Baccin 2019 (via LIANA), CellTalkDB, Cellinker (via LIANA), EMBRACE (via LIANA), LIANA consensus, LRdb, NicheNet v1, NicheNet v2, OmniPath ligrecextra, Ramilowski 2015, connectomeDB2020, iTALK; plasma membrane ligand; literature supported; predicted; PMID 10969083, 25241761, 14681060, 17548604, 25468996, 24658140, 25402006, 31980649, 24189400
- L1CAM (Neural cell adhesion molecule L1): listed by CellTalkDB, Cellinker (via LIANA), ConnectomeDB2025, EMBRACE (via LIANA), LIANA consensus, LRdb, NicheNet v1, NicheNet v2, OmniPath ligrecextra, Ramilowski 2015, connectomeDB2020, iTALK; plasma membrane; secreted ligand; literature supported; predicted; PMID 14718570, 22815787
- ANXA1 (Annexin A1): listed by CellTalkDB, Cellinker (via LIANA), EMBRACE (via LIANA), LIANA consensus, LRdb, NicheNet v1, NicheNet v2, OmniPath ligrecextra, Ramilowski 2015, connectomeDB2020, iTALK; plasma membrane; secreted ligand; literature supported; predicted; PMID 15581623, 20029029, 31980649, 24189400
- FGL1 (Fibrinogen-like protein 1): listed by Baccin 2019 (via LIANA), CellTalkDB, Cellinker (via LIANA), EMBRACE (via LIANA), LIANA consensus, LRdb, NicheNet v2, OmniPath ligrecextra, Ramilowski 2015, connectomeDB2020, iTALK; secreted ligand; literature supported; PMID 24768768
- VCAN (Versican core protein): listed by Baccin 2019 (via LIANA), CellTalkDB, Cellinker (via LIANA), EMBRACE (via LIANA), LIANA consensus, LRdb, NicheNet v2, OmniPath ligrecextra, Ramilowski 2015, connectomeDB2020, iTALK; secreted ligand; literature supported; PMID 16045811
- ICAM1 (Intercellular adhesion molecule 1): listed by CellTalkDB, Cellinker (via LIANA), EMBRACE (via LIANA), LIANA consensus, LRdb, NicheNet v1, NicheNet v2, OmniPath ligrecextra, Ramilowski 2015, iTALK; literature supported; predicted; stimulation; PMID 16799092, 17145710
- NRG4 (Pro-neuregulin-4, membrane-bound isoform): listed by CellTalkDB, EMBRACE (via LIANA), LIANA consensus, LRdb, NicheNet v1, NicheNet v2, OmniPath ligrecextra, Ramilowski 2015, iTALK; putative; predicted; PMID 32196115
- ZP3 (Zona pellucida sperm-binding protein 3): listed by CellTalkDB, EMBRACE (via LIANA), LIANA consensus, LRdb, NicheNet v2, OmniPath ligrecextra, Ramilowski 2015, connectomeDB2020, iTALK; secreted ligand; putative; PMID 22577141
- BCAN (Brevican core protein): listed by CellTalkDB, EMBRACE (via LIANA), LIANA consensus, LRdb, NicheNet v2, OmniPath ligrecextra, Ramilowski 2015, iTALK; putative; PMID 32196115
- CAMP (Cathelicidin antimicrobial peptide): listed by CellTalkDB, EMBRACE (via LIANA), LIANA consensus, LRdb, NicheNet v2, OmniPath ligrecextra, Ramilowski 2015, iTALK; putative; stimulation; PMID 26527065
- FGF1 (Fibroblast growth factor 1): listed by CellCall (via LIANA), CellTalkDB, EMBRACE (via LIANA), LIANA consensus, LRdb, OmniPath ligrecextra, Ramilowski 2015, iTALK; putative; stimulation; growth factor; PMID 32196115
- FGF13 (Fibroblast growth factor 13): listed by CellTalkDB, EMBRACE (via LIANA), LIANA consensus, LRdb, NicheNet v2, OmniPath ligrecextra, Ramilowski 2015, iTALK; putative; stimulation; growth factor; PMID 32196115
- GNAI2 (Guanine nucleotide-binding protein G(i) subunit alpha-2): listed by CellTalkDB, EMBRACE (via LIANA), LIANA consensus, LRdb, OmniPath ligrecextra, Ramilowski 2015, connectomeDB2020, iTALK; plasma membrane ligand; literature supported; PMID 26198319, 32196115, 11286993
- MIF (Macrophage migration inhibitory factor): listed by CellPhoneDB (via LIANA), CellTalkDB, Cellinker (via LIANA), ConnectomeDB2025, ICELLNET v2, LIANA consensus, NicheNet v1, NicheNet v2; Growth factor: EGFR family; predicted; PMID 26280537
- VEGFA (Vascular endothelial growth factor A, long form): listed by CellCall (via LIANA), CellTalkDB, EMBRACE (via LIANA), LIANA consensus, LRdb, OmniPath ligrecextra, Ramilowski 2015, iTALK; putative; stimulation; growth factor; PMID 32196115
- HSP90AA1 (Heat shock protein HSP 90-alpha): listed by CellTalkDB, EMBRACE (via LIANA), LRdb, OmniPath ligrecextra, Ramilowski 2015, connectomeDB2020, iTALK; secreted ligand; literature supported; PMID 18199556, 16024644, 12471035, 24658140, 20029029, 25402006, 35512704, 12006493, 31980649, 16849543, 23956138, 24189400
- NRG1 (Pro-neuregulin-1, membrane-bound isoform): listed by CellTalkDB, Cellinker (via LIANA), LIANA consensus, NicheNet v1, NicheNet v2, Qiao 2014; predicted; PMID 32251632
- ANG (Angiogenin): listed by CellTalkDB, ConnectomeDB2025, ICELLNET v2, LIANA consensus, NicheNet v2; Growth factor: EGFR family; PMID 29606349, 30449278
- CALM1 (Calmodulin-1): listed by CellTalkDB, LRdb, NicheNet v1, OmniPath ligrecextra, iTALK; predicted; PMID 24665737, 11853560, 20029029, 24658140, 14960328, 16799092, 25402006, 23220022, 12153558, 17145710, 12359306
- CALM3 (Calmodulin-3): listed by CellTalkDB, LIANA consensus, LRdb, OmniPath ligrecextra, iTALK; PMID 19527647, 23220022, 24658140, 20029029, 12359306, 14960328, 12153558, 25402006, 11853560, 16799092
- GRN (Progranulin): listed by CellPhoneDB (via LIANA), CellTalkDB, LIANA consensus, NicheNet v1, NicheNet v2; predicted; PMID 32103204
- LRIG1 (Leucine-rich repeats and immunoglobulin-like domains protein 1): listed by CellTalkDB, ConnectomeDB2025, LIANA consensus, NicheNet v2, OmniPath ligrecextra; PMID 16847455, 16978290, 18542056, 15282549, 15345710
- S100A4 (Protein S100-A4): listed by CellTalkDB, Cellinker (via LIANA), ConnectomeDB2025, LIANA consensus, NicheNet v2; PMID 30083275
- CALM2 (Calmodulin-2): listed by CellTalkDB, LRdb, OmniPath ligrecextra, iTALK; PMID 21115073, 20029029, 24658140, 14960328, 25402006, 23220022, 12153558, 16799092
- CEACAM1 (Cell adhesion molecule CEACAM1): listed by CellTalkDB, LIANA consensus, NicheNet v1, NicheNet v2; predicted; PMID 15467833
- CNTF (Ciliary neurotrophic factor): listed by CellCall (via LIANA), CellPhoneDB (via LIANA), CellTalkDB, LIANA consensus; PMID 32103204
- LRIG2 (Leucine-rich repeats and immunoglobulin-like domains protein 2): listed by CellTalkDB, ConnectomeDB2025, LIANA consensus, NicheNet v2; PMID 25353163
- PLA2G2A (Phospholipase A2, membrane associated): listed by Cellinker (via LIANA), ConnectomeDB2025, LIANA consensus, NicheNet v2; PMID 28440478
- ST6GAL1 (Beta-galactoside alpha-2,6-sialyltransferase 1): listed by CellTalkDB, ConnectomeDB2025, LIANA consensus, NicheNet v2; PMID 29402301
- TGFB1 (Transforming growth factor beta-1 proprotein): listed by CellPhoneDB (via LIANA), CellTalkDB, LIANA consensus, NicheNet v1; predicted; PMID 32103204
- CCN2 (CCN family member 2): listed by CellTalkDB, ConnectomeDB2025, LIANA consensus; PMID 23929714
- CEACAM6 (Cell adhesion molecule CEACAM6): listed by CellTalkDB, LIANA consensus, NicheNet v2; PMID 28892050
- CMTM8 (CKLF-like MARVEL transmembrane domain-containing protein 8): listed by NicheNet v1, NicheNet v2, Qiao 2014; predicted
- GSTP1 (Glutathione S-transferase P): listed by CellTalkDB, LIANA consensus, NicheNet v1; predicted; PMID 26429914
- NRG3 (Pro-neuregulin-3, membrane-bound isoform): listed by ConnectomeDB2025, LIANA consensus, NicheNet v2; PMID 9772300
- UBA52 (Ubiquitin-ribosomal protein eL40 fusion protein): listed by LRdb, OmniPath ligrecextra, iTALK
- ANXA2 (Annexin A2): listed by Cellinker (via LIANA), NicheNet v2
- AREGB: listed by Ramilowski 2015, iTALK; literature supported
- ARF4 (ADP-ribosylation factor 4): listed by CellTalkDB, OmniPath ligrecextra; PMID 22004728, 12446727
- CDCP1 (CUB domain-containing protein 1): listed by Cellinker (via LIANA), NicheNet v2
- GMFB (Glia maturation factor beta): listed by NicheNet v1, Qiao 2014; predicted
- GPNMB (Transmembrane glycoprotein NMB): listed by ConnectomeDB2025, NicheNet v1; predicted; PMID 33706413
- PTPN6 (Tyrosine-protein phosphatase non-receptor type 6): listed by Cellinker (via LIANA), LIANA consensus
- TDGF1: listed by Kirouac 2010 (via LIANA), Qiao 2014
- ALCAM (CD166 antigen): listed by NicheNet v1; predicted
- APOB (Apolipoprotein B-100): listed by NicheNet v1; predicted
- APP (Amyloid-beta precursor protein): listed by NicheNet v1; predicted
- AR (Androgen receptor): listed by Cellinker (via LIANA)
- AVP (Vasopressin-neurophysin 2-copeptin): listed by NicheNet v1; predicted
- AXL (Tyrosine-protein kinase receptor UFO): listed by Cellinker (via LIANA)
- Adenosine triphosphate: listed by MetaLinksDB; metabolite activation; score 988
- Betacellulin (BTC): listed by Kirouac 2010
- CALR (Calreticulin): listed by NicheNet v1; predicted
- CDH5 (Cadherin-5): listed by NicheNet v1; predicted
- CNTN2 (Contactin-2): listed by NicheNet v1; predicted
- COPA (Coatomer subunit alpha): listed by NicheNet v1; predicted
- CRIPTO (Protein Cripto): listed by OmniPath ligrecextra
- CTGF: listed by NicheNet v1; predicted
- Calcitriol: listed by MetaLinksDB; metabolite activation; score 950
- Chloride ion: listed by MetaLinksDB; metabolite binding; score 828
- D-Mannose: listed by MetaLinksDB; metabolite binding; score 860
- DSG2 (Desmoglein-2): listed by NicheNet v1; predicted
- Deoxycholic acid: listed by MetaLinksDB; metabolite activation; score 954
- EDN1 (Endothelin-1): listed by NicheNet v2
- EFNB1 (Ephrin-B1): listed by NicheNet v1; predicted
- EPHA2 (Ephrin type-A receptor 2): listed by Cellinker (via LIANA)
- Erlotinib: listed by MetaLinksDB; metabolite binding; score 999; metabolite inhibition
- Estradiol: listed by MetaLinksDB; metabolite activation; score 900
- FLT1 (Vascular endothelial growth factor receptor 1): listed by Cellinker (via LIANA)
- FN1 (Fibronectin): listed by NicheNet v1; predicted
- Gefitinib: listed by MetaLinksDB; metabolite binding; score 999; metabolite inhibition; metabolite activation
- Glycerol: listed by MetaLinksDB; metabolite binding; score 862
- Guanosine diphosphate: listed by MetaLinksDB; metabolite activation; score 909
- Guanosine triphosphate: listed by MetaLinksDB; metabolite binding; score 947; metabolite activation
- HDGFL3 (Hepatoma-derived growth factor-related protein 3): listed by Qiao 2014
- HEBP1 (Heme-binding protein 1): listed by NicheNet v1; predicted
- HLA-A (HLA class I histocompatibility antigen, A alpha chain): listed by NicheNet v1; predicted
- HSP90B1 (Endoplasmin): listed by NicheNet v1; predicted
- Hexachlorophene: listed by MetaLinksDB; metabolite binding; score 315
- IGF1R (Insulin-like growth factor 1 receptor): listed by Cellinker (via LIANA)
- IGFBP3 (Insulin-like growth factor-binding protein 3): listed by NicheNet v2
- ITGB2 (Integrin beta-2): listed by NicheNet v1; predicted
- ITGB4 (Integrin beta-4): listed by Cellinker (via LIANA)
- JAK1 (Tyrosine-protein kinase JAK1): listed by Cellinker (via LIANA)
- KITLG (Kit ligand): listed by CellCall (via LIANA)
- L-Dopa: listed by MetaLinksDB; metabolite binding; score 235
- L-Fucose: listed by MetaLinksDB; metabolite binding; score 800
- LGALS3 (Galectin-3): listed by NicheNet v1; predicted
- LRSAM1 (E3 ubiquitin-protein ligase LRSAM1): listed by Qiao 2014
- Lapatinib: listed by MetaLinksDB; metabolite binding; score 999; metabolite inhibition; metabolite activation
- Lidocaine: listed by MetaLinksDB; metabolite binding; score 817; metabolite inhibition
- MAPT (Microtubule-associated protein tau): listed by NicheNet v1; predicted
- MET (Hepatocyte growth factor receptor): listed by Cellinker (via LIANA)
- MMP2 (72 kDa type IV collagenase): listed by NicheNet v2
- MYO1D (Unconventional myosin-Id): listed by Cellinker (via LIANA)
- NCAM1 (Neural cell adhesion molecule 1): listed by NicheNet v1; predicted
- NRG2 (Pro-neuregulin-2, membrane-bound isoform): listed by NicheNet v1; predicted
- OSMR (Oncostatin-M-specific receptor subunit beta): listed by Cellinker (via LIANA)
- PIK3CB (Phosphatidylinositol 4,5-bisphosphate 3-kinase catalytic subunit beta isoform): listed by NicheNet v1; predicted
- PTGIR (Prostacyclin receptor): listed by Cellinker (via LIANA)
- PTGS2 (Prostaglandin G/H synthase 2): listed by NicheNet v1; predicted
- PTPRC (Receptor-type tyrosine-protein phosphatase C): listed by NicheNet v1; predicted
- PTPRF (Receptor-type tyrosine-protein phosphatase F): listed by NicheNet v1; predicted
- PTPRK (Receptor-type tyrosine-protein phosphatase kappa): listed by NicheNet v2
- PTPRT (Receptor-type tyrosine-protein phosphatase T): listed by NicheNet v1; predicted
- Paclitaxel: listed by MetaLinksDB; metabolite activation; score 982
- Polyethylene glycol: listed by MetaLinksDB; metabolite binding; score 852
- Progesterone: listed by MetaLinksDB; metabolite activation; score 913
- RET (Proto-oncogene tyrosine-protein kinase receptor Ret): listed by NicheNet v1; predicted
- Sodium: listed by MetaLinksDB; metabolite binding; score 836; score 837
- Sulfate: listed by MetaLinksDB; metabolite binding; score 828
- Sunitinib: listed by MetaLinksDB; metabolite binding; score 753
- TF (Serotransferrin): listed by NicheNet v1; predicted
- WNT5A (Protein Wnt-5a): listed by NicheNet v1; predicted
- WNT9A (Protein Wnt-9a): listed by ConnectomeDB2025; PMID 31110287
- YARS: listed by NicheNet v1; predicted
- amphiregulin (AREG): listed by Kirouac 2010
- epidermal growth factor (EGF): listed by Kirouac 2010
- teratocarcinoma-derived growth factor 1 (TDGF1 / Cripto-1): listed by Kirouac 2010
- transforming growth factor, alpha (TGFA)): listed by Kirouac 2010